FR 190997
Cavia porcellus, Comparative Toxicogenomics Database, MeSH C107104

Interactions in context:
- FR 173657 inhibits the reaction [FR 190997 binds to and results in increased activity of BDKRB2 protein] (PMID 11104833)
- FR 190997 binds to and results in increased activity of BDKRB2 protein (PMID 11104833)
- icatibant inhibits the reaction [FR 190997 binds to and results in increased activity of BDKRB2 protein] (PMID 11104833)
- MEN 11270 inhibits the reaction [FR 190997 binds to and results in increased activity of BDKRB2 protein] (PMID 11104833)
